Regulon: IlvY regulon
Species: Photorhabdus luminescens subsp. laumondii TTO1
Database: RegPrecise 3
Biological process: Branched-chain amino acid biosynthesis
Effector: 2-Acetolactate
Regulator family: LysR
Regulator locus tag: plu4669
Regulog: IlvY - Enterobacteriales
Regulator type: Transcription factor
Regulation mode: repressor (activator)
Size: 2 genes in 2 operons
Method: comparative genomics reconstruction; positions are relative to the first gene's start codon

Regulated operons:
Operon ilvY
  Sites: ATTGCTTAAATTGATAT at -81 (score 4.7); ATTGCATTTTATGCAAC at -50 (score 5.1)
  ilvY (plu4669): transcriptional activator IlvY
Operon ilvC
  Sites: GTTGCATAAAATGCAAT at -156 (score 5.1); ATATCAATTTAAGCAAT at -125 (score 4.7)
  ilvC (plu4668): ketol-acid reductoisomerase
